szy-3 (WB:WBGene00077731)
Organism: Caenorhabditis elegans
Type: Gene Ontology causal activity model

Annotated activities:
- WBGene00077731 acts causally upstream of or within centrosome duplication [genetic interaction: PMID 17446307]